Organism: Homo sapiens

Receptors in cell-cell communication lists:
- OLR1 (Oxidized low-density lipoprotein receptor 1): listed by Baccin 2019 (via LIANA), CellTalkDB, Cellinker (via LIANA), ConnectomeDB2025, LIANA consensus, LRdb, NicheNet v2, OmniPath ligrecextra, Ramilowski 2015, connectomeDB2020, iTALK; secreted ligand; literature supported; stimulation; PMID 21821723
- CR1 (Complement receptor type 1): listed by CellTalkDB, ConnectomeDB2025, LIANA consensus, NicheNet v2; PMID 8906746
- FCAR (Immunoglobulin alpha Fc receptor): listed by ConnectomeDB2025; PMID 33790888
- FCGR1A (High affinity immunoglobulin gamma Fc receptor I): listed by ConnectomeDB2025; PMID 18412163, 33790888
- FCGR2A (Low affinity immunoglobulin gamma Fc region receptor II-a): listed by ConnectomeDB2025; PMID 27207525, 33790888
- FCGR2B (Low affinity immunoglobulin gamma Fc region receptor II-b): listed by ConnectomeDB2025; PMID 33790888
- FCGR3A (Low affinity immunoglobulin gamma Fc region receptor III-A): listed by ConnectomeDB2025; PMID 33790888
- FCGR3B (Low affinity immunoglobulin gamma Fc region receptor III-B): listed by ConnectomeDB2025; PMID 33790888

Ligand: CRP
Protein name: C-reactive protein